A drug

## Properties
Component: D-Mannitol, Adenine, Potassium phosphate, monobasic, Sodium citrate hydrate, Citric acid hydrate, Glucose, Sodium chloride

## Efficacy
Blood preservation

This drug is D-Mannitol, adenine, potassium phosphate, monobasic, sodium citrate hydrate, citric acid hydrate, glucose and sodium chloride.
KEGG drug D08743
Also called: MAP solution

## Comment
Component of Karmi AMAP (TN)
Product (mixture): D08744<JP> D08745<JP/US>

## Cross-references
PubChem: 96025426
